Ortholog: N-acetyl-1-D-myo-inositol-2-amino-2-deoxy-alpha-D-glucopyranoside deacetylase
KEGG ortholog K15525
Symbol: mshB
EC: 3.5.1.103

Functional classification:
* KEGG Orthology (KO) > Not Included in Pathway or Brite > Unclassified: metabolism > Enzymes with EC numbers
* Enzymes > 3. Hydrolases > 3.5  Acting on carbon-nitrogen bonds, other than peptide bonds > 3.5.1  In linear amides > 3.5.1.103  N-acetyl-1-D-myo-inositol-2-amino-2-deoxy-alpha-D-glucopyranoside deacetylase

Genes in model organisms:
* Mycobacterium tuberculosis H37Rv: mshB

Cross-references:
* COG: COG2120
* GO: 0035595

References:
* Rawat M et al. Inactivation of mshB, a key gene in the mycothiol biosynthesis pathway in Mycobacterium smegmatis. Microbiology 149:1341-9 (2003) doi:10.1099/mic.0.26084-0
* Newton GL et al. Biosynthesis and functions of mycothiol, the unique protective thiol of Actinobacteria. Microbiol Mol Biol Rev 72:471-94 (2008) doi:10.1128/MMBR.00008-08
* Newton GL et al. N-Acetyl-1-D-myo-inosityl-2-amino-2-deoxy-alpha-D-glucopyranoside deacetylase (MshB) is a key enzyme in mycothiol biosynthesis. J Bacteriol 182:6958-63 (2000) doi:10.1128/JB.182.24.6958-6963.2000
